Pathway: glycerol degradation via glycerol kinase pathway
Organism: Thermococcus onnurineus (strain NA1)

Class: Polyol metabolism

Sub-pathway: sn-glycerol 3-phosphate from glycerol
Step 1 of 1: Glycerol kinase, gene glpK (TON_0202), UniProt B6YT00, EC 2.7.1.30
  glycerol + ATP = sn-glycerol 3-phosphate + ADP + H(+) [RHEA:21644]
  Function: Key enzyme in the regulation of glycerol uptake and metabolism. Catalyzes the phosphorylation of glycerol to yield sn-glycerol 3-phosphate.
  Evidence for the pathway: by sequence model
